Caption: Model of JA-stimulated induction of nicotine biosynthesis in tobacco. In the presence of JA, COI1 binds to JAZ and mediates its degradation through the 26S proteasome complex. After the removal of JA pathway suppressor JAZ protein, MYC2 transcription factor is released to bind the G-box motif, resulting in the activation of nicotine biosynthetic genes. The nit mutants may alter nicotine synthesis via modifying tobacco JA responses or directly regulating the genes involved in nicotine synthesis. The model for nicotine synthetic pathway is based on the reviews by Dewey and Xie () and by Lewis et al. (). NNK, 4-(methylnitrosamino)-1-(3-pyridyl)-1-butanone; NND, nicotine N-demethylase; NNN, N-nitrosonornicotine; NAT, N-nitrosoanatabine; NAB, N-nitrosoanabasine; ADC, arginine decarboxylase.
Paper: Jasmonate-Sensitivity-Assisted Screening and Characterization of Nicotine Synthetic Mutants from Activation-Tagged Population of Tobacco (Nicotiana tabacum L.). Guoying Yin, et al. Front Plant Sci. 2017;8:157. PMC5303748, F4
Pathway figure: Model of JA-stimulated induction of nicotine biosynthesis in tobacco
